PCNA-DNA ligase complex
Mus musculus, CORUM

Functions: DNA replication; DNA repair; nucleus
Cell line: FM3A cells
Purification: affinity chromatography technologies;  cosedimentation through density gradients
Reference: PMID 10219083

Subunits (4):
- Lig1 (ligase I, DNA, ATP-dependent): DNA ligase 1
- Pcna (proliferating cell nuclear antigen): Proliferating cell nuclear antigen
- Pold2 (polymerase (DNA directed), delta 2, regulatory subunit): DNA polymerase delta subunit 2
- Pold3 (polymerase (DNA-directed), delta 3, accessory subunit): DNA polymerase delta subunit 3
